Peptidoglycan biosynthesis in Brucella abortus biovar 1 (strain 9-941)

Class: Cell wall biogenesis

Member: Phospho-N-acetylmuramoyl-pentapeptide-transferase, gene mraY (BruAb1_1429), UniProt Q57C75, EC 2.7.8.13
  UDP-N-acetyl-alpha-D-muramoyl-L-alanyl-gamma-D-glutamyl-meso-2,6-diaminopimeloyl-D-alanyl-D-alanine + di-trans,octa-cis-undecaprenyl phosphate = di-trans,octa-cis-undecaprenyl diphospho-N-acetyl-alpha-D-muramoyl-L-alanyl-D-glutamyl-meso-2,6-diaminopimeloyl-D-alanyl-D-alanine + UMP [RHEA:28386]
  Cofactors: Mg(2+)
  Location: Cell inner membrane; Multi-pass membrane protein
  Evidence for the pathway: by sequence model
Member: UDP-N-acetylglucosamine 1-carboxyvinyltransferase, gene murA (BruAb1_0282), UniProt Q57F97, EC 2.5.1.7
  phosphoenolpyruvate + UDP-N-acetyl-alpha-D-glucosamine = UDP-N-acetyl-3-O-(1-carboxyvinyl)-alpha-D-glucosamine + phosphate [RHEA:18681]
  Location: Cytoplasm
  Evidence for the pathway: by sequence model
Member: UDP-N-acetylenolpyruvoylglucosamine reductase, gene murB (BruAb1_1424), UniProt Q57C80, EC 1.3.1.98
  UDP-N-acetyl-alpha-D-muramate + NADP(+) = UDP-N-acetyl-3-O-(1-carboxyvinyl)-alpha-D-glucosamine + NADPH + H(+) [RHEA:12248]
  Cofactors: FAD
  Location: Cytoplasm
  Evidence for the pathway: by sequence model
Member: UDP-N-acetylmuramate--L-alanine ligase, gene murC (BruAb1_1425), UniProt Q57C79, EC 6.3.2.8
  UDP-N-acetyl-alpha-D-muramate + L-alanine + ATP = UDP-N-acetyl-alpha-D-muramoyl-L-alanine + ADP + phosphate + H(+) [RHEA:23372]
  Location: Cytoplasm
  Function: Cell wall formation.
  Evidence for the pathway: by sequence model
Member: UDP-N-acetylmuramoylalanine--D-glutamate ligase, gene murD (BruAb1_1428), UniProt Q57C76, EC 6.3.2.9
  UDP-N-acetyl-alpha-D-muramoyl-L-alanine + D-glutamate + ATP = UDP-N-acetyl-alpha-D-muramoyl-L-alanyl-D-glutamate + ADP + phosphate + H(+) [RHEA:16429]
  Location: Cytoplasm
  Evidence for the pathway: by sequence model
Member: UDP-N-acetylglucosamine--N-acetylmuramyl-(pentapeptide) pyrophosphoryl-undecaprenol N-acetylglucosamine transferase, gene murG (BruAb1_1426), UniProt Q57C78, EC 2.4.1.227
  di-trans,octa-cis-undecaprenyl diphospho-N-acetyl-alpha-D-muramoyl-L-alanyl-D-glutamyl-meso-2,6-diaminopimeloyl-D-alanyl-D-alanine + UDP-N-acetyl-alpha-D-glucosamine = di-trans,octa-cis-undecaprenyl diphospho-[N-acetyl-alpha-D-glucosaminyl-(1->4)]-N-acetyl-alpha-D-muramoyl-L-alanyl-D-glutamyl-meso-2,6-diaminopimeloyl-D-alanyl-D-alanine + UDP + H(+) [RHEA:31227]
  Location: Cell inner membrane; Peripheral membrane protein; Cytoplasmic side
  Evidence for the pathway: by sequence model
Member: Glutamate racemase, gene murI (BruAb1_1200), UniProt Q57CU6, EC 5.1.1.3
  L-glutamate = D-glutamate [RHEA:12813]
  Evidence for the pathway: by sequence model
